zgc:100846 (ZFIN:ZDB-GENE-040801-47)
GO-CAM causal activity model. Organism: Danio rerio.

Annotated activities:
- zgc:100846 acts causally upstream of or within swimming [mutant phenotype: PMID 23720273]
- zgc:100846 acts causally upstream of or within thigmotaxis [mutant phenotype: PMID 23720273]
- zgc:100846 acts causally upstream of or within axon development [mutant phenotype: PMID 23720273]
- zgc:100846 acts causally upstream of or within swimming behavior [mutant phenotype: PMID 23720273]
- zgc:100846 acts causally upstream of or within central nervous system projection neuron axonogenesis [mutant phenotype: PMID 29522758]